Zandelisib (JAN/USAN/INN)
KEGG drug D12009

Properties:
  Formula: C31H38F2N8O
  Exact mass: 576.3137
  Mol weight: 576.68

Efficacy:
  Antineoplastic, Phosphatidylinositol 3-kinase inhibitor

Targets:
  PIK3CD

Pathways of the targets:
  Phosphatidylinositol signaling system (hsa04070)
  PI3K-Akt signaling pathway (hsa04151)
  Pathways in cancer (hsa05200)

Class:
  Antineoplastic
  DG03139  PI3K inhibitor

Classification:
  Drug groups > Antineoplastic > DG03139  PI3K inhibitor
  Target-based classification of drugs > Enzymes > Transferases (EC2) > Phosphotransferase > PIK3CD

Comment:
  Treatment of B-cell malignancies

Cross-references:
  CAS: 1401436-95-0
  PubChem: 497620422
